# SARS-CoV-2 polymerase complex
Organism: Severe acute respiratory syndrome coronavirus 2
Complex Portal accession: CPX-5742
Also called: replication-transcription complex; replication and transcription complex; RTC; central RTC; C-RTC; holo-RdRp complex; holo-RNA-dependent RNA polymerase complex
Assembly: Heterotetramer

RNA-directed 5'-3' RNA polymerase of the SARS-CoV-2 coronavirus which consists of the main polymerase protein NSP12 and a stoichiometric variant of the primase complex (CPX-5690). Extends partially double-stranded RNA templates and is probably also required for transcription initiation, though the mechanism for this has yet to be determined. Complex formation enhances dsRNA binding of the individual protomers.

Properties: Primase complex without polymerase has a different stoichiometry (8:8). NSP12 possesses conserved motifs involved in template binding, NTP binding, and polymerization that assume a structure resembling a cupped “right hand”. The NSP7-NSP8 heterodimer binds to the index finger loop and may facilitates the interaction of NSP12 with additional components of the RNA synthesis machinery. The second NSP8 molecule binds close to the RNA template-binding channel.

Gene Ontology: RNA-directed 5'-3' RNA polymerase activity (GO:0003968); double-stranded RNA binding (GO:0003725); viral RNA genome replication (GO:0039694); viral RNA-directed RNA polymerase complex (GO:0031381)

Components:
rep processed chain (Replicase polyprotein 1ab, UniProt P0DTD1-PRO_0000449625), 1 copy
rep processed chain (Replicase polyprotein 1ab, UniProt P0DTD1-PRO_0000449626), 2 copies
rep processed chain (Replicase polyprotein 1ab, UniProt P0DTD1-PRO_0000449629), 1 copy

Disease: Severe acute respiratory syndrome (SARS) [EFO:0000694]: A viral respiratory infection caused by the SARS coronavirus. It is transmitted through close person-to-person contact. It is manifested with high fever, headache, dry cough and myalgias. It may progress to pneumonia and cause death.
EC: 2.7.7.48
Rhea reactions: RHEA:21248
Reactome: R-COV-9691364
PDB structures: 7ctt, 6xqb, 6M71, 7btf, 7bv2, 7bv1, 6x2g, 7bw4, 7l1f, 6yyt, 7c2k, 7bzf, 7aap, 7d4f, 7krp, 7b3b, 7b3c, 7b3d, 7ozv, 7ozu, 7oyg
EMDB maps: EMD-22288, EMD-30178, EMD-30127, EMD-30210, EMD-30209, EMD-30226, EMD-23109, EMD-11007, EMD-30275, EMD-30252, EMD-11692, EMD-30572, EMD-23009, EMD-11993, EMD-11994, EMD-11995, EMD-13138, EMD-13135, EMD-13116
Evidence: physical interaction evidence used in manual assertion (ECO:0000353); intact:EBI-25506373
References: PMID 32277040, PMID 16228002, PMID 19875418, PMID 31138817, PMID 31987001, PMID 18255185, PMID 32015508